Pathway: fatty acid beta-oxidation
Organism: Salmonella arizonae (strain ATCC BAA-731 / CDC346-86 / RSK2980)

Class: Lipid metabolism

Member: 3-ketoacyl-CoA thiolase, gene fadI (SARI_00510), UniProt A9MJ36, EC 2.3.1.16
  an acyl-CoA + acetyl-CoA = a 3-oxoacyl-CoA + CoA [RHEA:21564]
  Location: Cytoplasm
  Function: Catalyzes the final step of fatty acid oxidation in which acetyl-CoA is released and the CoA ester of a fatty acid two carbons shorter is formed.
  Evidence for the pathway: by sequence model
